Curated chemical-gene interactions, Comparative Toxicogenomics Database
Organism: Gallus gallus

The compound results in increased activity of protein:
- ALAS1 (PMID 9879810)

The compound results in decreased phosphorylation of protein:
- GJA1 (PMID 17620312)

Interactions in context:
- Cycloheximide inhibits the reaction [the compound results in increased activity of ALAS1 protein] (PMID 9879810)
- Hemin inhibits the reaction [the compound results in increased activity of ALAS1 protein] (PMID 9879810)

Effects on cell and tissue processes:
- the compound results in increased porphyrin-containing compound biosynthetic process, in Embryo, Nonmammalian, Hepatocytes, Cells, Cultured (PMID 6525176)
- [the compound results in increased porphyrin-containing compound biosynthetic process] which results in increased abundance of Uroporphyrins, in Embryo, Nonmammalian, Hepatocytes, Cells, Cultured (PMID 6525176)

Compound: Hexachlorocyclohexane (MeSH D001556)
